Adenosylcobalamin biosynthesis in Pyrobaculum aerophilum (strain ATCC 51768 / DSM 7523 / JCM 9630 / CIP 104966 / NBRC 100827 / IM2)

Class: Cofactor biosynthesis

Sub-pathway: cob(II)yrinate a,c-diamide from sirohydrochlorin (anaerobic route)
Step 6 of 10: Cobalt-precorrin-5B C(1)-methyltransferase, gene cbiD (PAE0346), UniProt Q8ZZB0, EC 2.1.1.195
  Co-precorrin-5B + S-adenosyl-L-methionine = Co-precorrin-6A + S-adenosyl-L-homocysteine [RHEA:26285]
  Evidence for the pathway: by sequence model
Step 8 of 10: Probable cobalt-precorrin-6B C(15)-methyltransferase (decarboxylating), gene cbiT (PAE0347), UniProt Q8ZZA9, EC 2.1.1.196
  Co-precorrin-6B + S-adenosyl-L-methionine = Co-precorrin-7 + S-adenosyl-L-homocysteine + CO2 [RHEA:36067]
  Function: Catalyzes the methylation of C-15 in cobalt-precorrin-6B followed by the decarboxylation of C-12 to form cobalt-precorrin-7.
  Evidence for the pathway: by sequence model

Sub-pathway: adenosylcobalamin from cob(II)yrinate a,c-diamide
Step 7 of 7: Adenosylcobinamide-GDP ribazoletransferase, gene cobS (PAE0379), UniProt Q8ZZ89, EC 2.7.8.26
  alpha-ribazole + adenosylcob(III)inamide-GDP = adenosylcob(III)alamin + GMP + H(+) [RHEA:16049]
  alpha-ribazole 5'-phosphate + adenosylcob(III)inamide-GDP = adenosylcob(III)alamin 5'-phosphate + GMP + H(+) [RHEA:23560]
  Cofactors: Mg(2+)
  Location: Cell membrane; Multi-pass membrane protein
  Evidence for the pathway: by sequence model
